# NrdR regulon

Organism: Lactobacillus helveticus DPC 4571
Source: RegPrecise 3
Regulator type: Transcription factor
Regulation mode: repressor
Size: 9 genes in 4 operons
Method: comparative genomics reconstruction; positions are relative to the first gene's start codon

Regulated operons:
Operon nrdD-nrdG
  Site: ATACAAGATGTTGTAT at -56 (score 5.1)
  nrdD (lhv_0169): Ribonucleotide reductase of class III (anaerobic), large subunit (EC 1.17.4.2)
  nrdG (lhv_0170): Ribonucleotide reductase of class III (anaerobic), activating protein (EC 1.97.1.4)
Operon nrdJ-cbrX-cbrT-pduO
  Site: CCACAAGATATTGTGG at -85 (score 5.3)
  nrdJ (lhv_0042): Ribonucleotide reductase of class II (coenzyme B12-dependent) (EC 1.17.4.1)
  cbrX (lhv_0041): Additional lipoprotein component of predicted cobalamin ECF transporter
  cbrT (lhv_0040): Substrate-specific component CbrT of predicted cobalamin ECF transporter
  pduO (lhv_0039): Cob(I)alamin adenosyltransferase PduO (EC 2.5.1.17)
Operon dgk1-dgk2
  Sites: AAAAAAGAGCTTGTGT at -45 (score 3.8); CCACAATATCTCGTAT at -28 (score 5); GTCCAATATCTGGTAT at 2 (score 4.4)
  dgk1 (lhv_2079): Deoxyadenosine kinase (EC 2.7.1.76) / Deoxyguanosine kinase (EC 2.7.1.113)
  dgk2 (lhv_2080): Deoxyadenosine kinase (EC 2.7.1.76) / Deoxyguanosine kinase (EC 2.7.1.113)
Operon pnuN
  Sites: ACACAACATATAGATA at -172 (score 3.7); GCACAATATTTTGTAA at -140 (score 4.5); ACACAAAATGTTGTAT at -50 (score 4.9)
  pnuN (lhv_1757): NrdR-regulated deoxyribonucleotide transporter, PnuC-like

Biological process: Deoxyribonucleotide biosynthesis
Effector: Deoxyribonucleotides
Regulator family: NrdR
Regulator locus tag: lhv_1614
Regulog: NrdR - Lactobacillaceae
